Key players in autophagosome formation
Pleiotropic Roles of Autophagy in Stem Cell-Based Therapies. Vladimir Beljanski, et al. Cytotherapy. ;21(4):380-392. PMC6538418, F1

Key players in autophagosome formation. mTOR protein complex responds to the metabolic state of the cell via multiple signaling axes. Such signaling molecules sense changes in cellular homeostasis, and, by default, mTOR blocks induction of autophagy. However, increased cellular stress blocks mTOR signaling initiating the pathway, which, in addition to ATG1 kinase requires several other kinases such as PI3K III and VPS34. BECLIN1 is a scaffold protein inhibited by the oncogene BCL2 that inhibits both autophagy and apoptosis initiation. Lipid molecules incorporated into phagophore membrane are not synthesized de-novo but originate in the endoplasmic reticulum (ER). The elongation of autophagosomes is facilitated by formation of ATG12-ATG5-ATG16L protein complex and by LC3-II protein (indicated by green circles) which is lipidated and associated with the autophagosomal membranes. Proper autophagosomes processing also requires ubiquitin-like conjugating enzymes ATG3, ATG7 and ATG10 and protease ATG4 which catalyzes LC3-I to LC3-II conversion. After the membrane enclosure, only ATG12-ATG5-ATG16L1 protein complex dissociates from the autophagosomes - LC3-II remains associated with autophagosomal membrane and is degraded in lysosomes together with other cytoplasmic molecules targeted for degradation. Various small molecules targeting distinct molecules are listed in red.

Text mining of the figure suggests these Homo sapiens genes: BCL2, MTOR, ULK1, ULK2, ATG14, ATG3, ATG5, ATG12
Text mining of the figure suggests these Mus musculus genes: Apk, Bcl2, Mtor, Ulk1, Ulk2, Atg14, Atg3, Atg5, Atg12
